Lipopolysaccharides
Rodentia, Comparative Toxicogenomics Database, MeSH D008070

Lipopolysaccharides results in increased expression of protein:
- GPT (PMID 15917999)

Interactions in context:
- Naltrexone inhibits the reaction [Lipopolysaccharides results in increased expression of GPT protein] (PMID 15917999)
